NDEL1: pathway-derived functional interactions
Reactome functional interaction network. Organism: Homo sapiens.

NDEL1 is acted on by [activation, same complex, shared input] AURKA.
NDEL1 is acted on by [activation] CDK5, CDK5R1, CDK5R2.
NDEL1 is acted on by [catalysis, same complex, shared input] PLK1.
NDEL1 is acted on by [catalysis] CCNB1, CCNB2, CDK1, ESPL1.
NDEL1 is functionally linked, without direction, to [same complex, same reaction, shared input] CDC42, DIAPH2, DYNLL1.
NDEL1 is functionally linked, without direction, to [same complex, shared input] AHCTF1, AURKB, B9D2, BIRC5, BUB1, BUB1B, BUB3, CDC20, CDCA5, CDCA8, CENPA, CENPC, CENPE, CENPF, CENPH, CENPI, CENPK, CENPL, CENPM, CENPN, CENPO, CENPP, CENPQ, CENPS, CENPT, CENPU, CKAP5, CLASP1, CLASP2, CLIP1, DSN1, DYNC1H1, DYNC1I1, DYNC1I2, DYNC1LI1, DYNC1LI2, DYNLL2, DYNLT1, EML4, ERCC6L, INCENP, ITGB3BP, KATNA1, KIF18A, KIF2A, KIF2B, KIF2C, KNL1, KNTC1, MAD1L1, MAD2L1, MAPRE1, MIS12, NDC80, NDE1, NSL1, NUDC, NUF2, NUP107, NUP133, NUP160, NUP37, NUP43, NUP85, NUP98, PAFAH1B1, PDS5A, PDS5B, PMF1, PPP1CC, RAD21, RANBP2, RANGAP1, RCC2, RPS27, SEC13, SEH1L, SGO1, SGO2, SKA1, SKA2, SMC1A, SMC3, SPC24, SPC25, SPDL1, STAG1, STAG2, TACC3, TAOK1, WAPL, XPO1, YWHAE, ZW10, ZWILCH, ZWINT.
NDEL1 is functionally linked, without direction, to [same reaction] MAPK3.